HK2 (Homo sapiens): relations recorded in KEGG
The pairs below are inferred automatically from reactions and complexes. Any citations are for those, not for the pair itself.

HK2 catalyses a step that follows the step catalysed by ENTPD2; ENTPD3.
HK2 catalyses a step that precedes the step catalysed by CARNS1.